pyruvate metabolism in Arabidopsis thaliana
Subsystem of OptFlux repository model Arabidopsis_core_model, a genome-scale metabolic model of Arabidopsis thaliana. It holds 19 reactions and 24 genes.

1. Mal dehydrogenase, EC 1.1.1.82
   Oxaloacetate + NADPH -> Malate + NADP+  (cytosol)
   Genes: AT5G58330

2. Mal dehydrogenase, EC 1.1.1.40
   H+, proton + Malate + NADP+ -> CO2, carbon dioxide + NADPH + Pyruvate  (cytosol)
   Genes: 4*(NADP-ME1 [AT2G19900] or NADP-ME2 [AT5G11670] or NADP-ME3 [AT5G25880])

3. Mal dehydrogenase, EC 1.1.1.82
   H+, proton + Oxaloacetate + NADPH -> Malate + NADP+  (mitochondrion)
   Genes: AT5G58330

4. iCit dehydrogenase, EC 1.1.1.42
   Isocitrate + NADP+ -> CO2, carbon dioxide + alpha-Ketoglutarate, 2-Oxoglutarate + NADPH  (mitochondrion)
   Genes: AT5G14590

5. Pyr phosphate dikinase, EC 2.7.9.1
   Orthophosphate + ATP + Pyruvate <-> 2 H+, proton + Diphosphate, Pyrophosphate + Phosphoenolpyruvate + Adenosine 5-phosphate  (chloroplast)
   Genes: PPDK [AT4G15530]

6. Mal dehydrogenase, EC 1.1.1.37
   NAD+ + Malate <-> H+, proton + NADH + Oxaloacetate  (chloroplast)
   Genes: mMDH1 [AT1G53240] or MDH [AT3G47520] or PMDH1 [AT2G22780] or c-NAD-MDH1 [AT1G04410] or PMDH2 [AT5G09660]

7. Mal dehydrogenase, EC 1.1.1.82
   H+, proton + NADPH + Oxaloacetate -> NADP+ + Malate  (chloroplast)
   Genes: AT5G58330

8. Mal dehydrogenase, EC 1.1.1.40
   NADP+ + Malate -> NADPH + CO2, carbon dioxide + Pyruvate  (chloroplast)
   Genes: 4*(NADP-ME2 [AT5G11670] or NADP-ME3 [AT5G25880] or NADP-ME4 [AT1G79750])

9. Cit synthase, EC 2.3.3.1
   H2O, water + Oxaloacetate + Acetyl-Coenzyme A -> H+, proton + Citrate + CoA  (chloroplast)
   Genes: ATCS [AT2G44350]

10. Aconitase dehydration, EC 4.2.1.3
   Citrate -> H2O, water + cis-Aconitate  (chloroplast)
   Genes: ACO3 [AT2G05710] or ACO2 [AT4G26970]

11. Aconitase hydration, EC 4.2.1.3
   H2O, water + cis-Aconitate -> Isocitrate  (chloroplast)
   Genes: ACO3 [AT2G05710] or ACO2 [AT4G26970]

12. iCit dehydrogenase, EC 1.1.1.42
   NADP+ + Isocitrate -> NADPH + CO2, carbon dioxide + alpha-Ketoglutarate, 2-Oxoglutarate  (chloroplast)
   Genes: cICDH [AT1G65930] or AT5G14590 or ICDH [AT1G54340]

13. Cit synthase, EC 2.3.3.1
   H2O, water + Oxaloacetate + Acetyl-Coenzyme A -> H+, proton + Citrate + CoA  (cytosol)
   Genes: CSY2 [AT3G58750] or CSY3 [AT2G42790]

14. Aconitase dehydration, EC 4.2.1.3
   Citrate -> H2O, water + cis-Aconitate  (cytosol)
   Genes: ACO1 [AT4G35830] or ACO3 [AT2G05710] or ACO2 [AT4G26970]

15. Aconitase hydration, EC 4.2.1.3
   H2O, water + cis-Aconitate -> Isocitrate  (cytosol)
   Genes: ACO1 [AT4G35830] or ACO3 [AT2G05710] or ACO2 [AT4G26970]

16. iCit dehydrogenase, EC 1.1.1.41
   H+, proton + NAD+ + Isocitrate -> NADH + CO2, carbon dioxide + alpha-Ketoglutarate, 2-Oxoglutarate  (cytosol)
   Genes: IDH-IV [AT1G32480]

17. iCit dehydrogenase, EC 1.1.1.42
   H+, proton + NADP+ + Isocitrate -> CO2, carbon dioxide + NADPH + alpha-Ketoglutarate, 2-Oxoglutarate  (cytosol)
   Genes: cICDH [AT1G65930]

18. iCit lyase, EC 4.1.3.1
   Isocitrate -> Glyoxylate + Succinate  (cytosol)
   Genes: ICL [AT3G21720]

19. Mal synthase, EC 2.3.3.9
   H2O, water + Acetyl-Coenzyme A + Glyoxylate -> H+, proton + Malate + CoA  (cytosol)
   Genes: MLS [AT5G03860]